Drug: Tarcocimab tedromer (INN)
KEGG drug D12508

Properties:
* Formula: C36322H69510N4422O18267S44P2699Br9
* Exact mass: 945733.8364
* Mol weight: 946241.00
* Type: Antibody-drug conjugate

Efficacy:
* Angiogenesis inhibitor

Targets:
* VEGFA

Pathways of the targets:
* VEGF signaling pathway (hsa04370)

Classification:
* Target-based classification of drugs > Cytokines and receptors > Cytokines > Growth factors (RTK-binding) > VEGFA

Comment:
* Antibody-biopolymer conjugate
* Treatment of vascular diseases, especially macular degeneration and diabetic retinopathy

Cross-references:
* CAS: 2411896-53-0
* PubChem: 497620921
